Possible Homo sapiens genes, matched automatically to the figure's text: LAT, FYN, SYK, MT-CO1

Caption: Predicted/established targets of selective flavonoids in platelets: Flavonoids modulate platelet activation through multiple mechanisms. For example, quercetin inhibits Fyn and Syk phosphorylation whilst also promoting nitric oxide (NO) generation in endothelial cells. Tamarexitin inhibits Syk phosphorylation. Chrysin inhibits glycoprotein (GP)VI-mediated signalling; however, the mechanism of action for this is unknown. Tangeretin and nobiletin inhibit phosphoinositide 3-kinase (PI3K) whilst nobiletin also promotes the generation of cyclic guanosine monophosphate (cGMP). Epigallocatechin-3-gallate inhibits calcium (Ca2+) mobilisation by promoting the inhibitory phosphorylation of inositol trisphosphate receptor (IP3R). Apigenin inhibits thromboxane A2 (TxA2) signalling by antagonising the thromboxane A2 (TxA2) receptor (TP receptor) whilst ginkgetin inhibits the same pathway by reversibly inhibiting COX-1. Please note that these flavonoids may have additional targets beyond those shown in this figure, and these are only a selected examples. Flavonoids are highlighted in red. Naturally occuring signalling pathways are represented by black arrows. “T” arrows denote inhibition whether it occurs naturally (black) or due to the effects of flavonoids (red). Red, dashed line indicates uncertainty in the specific target of the flavonoid. Red arrows coupled with red pluses denote potentiation of activity evoked by the flavonoid.
Paper: Synthetic Flavonoids as Novel Modulators of Platelet Function and Thrombosis. Thomas M. Vallance, et al. Int J Mol Sci. 2019 Jun;20(12):3106. PMC6627635, Figure 3
Pathway figure: Predicted/established targets of selective flavonoids in platelets: Flavonoids modulate platelet activation through multiple mechanisms
